Candidate Homo sapiens genes, from OCR of the figure and alias matching: CAD, CCR2, COMT, CCR1

Caption: The commonly accepted pathway of monolignol biosynthesis, which produces p-hydroxyphenyl (H), guaiacyl (G), 5-hydroxyconiferyl (5H), and syringyl (S) lignin monomers, is presented in black, with solid arrows representing metabolic conversions and open arrows collectively representing all events during the transport of monolignol precursors into the cell wall. Important revisions suggested by the recent identification of two CCR isoforms—CCR1 and CCR2—are colored in red and discussed in the text. Arrows colored in blue represent additional reactions and transport processes that are probably negligible in wild-type plants but found to become significant in some transgenic strains. Abbreviations for enzymes: PAL, phenylalanine ammonia-lyase; C4H, cinnamate 4-hydroxylase; 4CL, 4-coumarate:CoA ligase; CCR, cinnamoyl-CoA reductase; CAD, cinnamyl alcohol dehydrogenase; HCT, hydroxycinnamoyl CoA:shikimate hydroxycinnamoyl transferase; C3H, p-coumarate 3-hydroxylase; CCoAOMT, caffeoyl-CoA O-methyltransferase; COMT, caffeic acid O-methyltransferase; F5H, ferulate 5-hydroxylase.
Paper: Integrative Analysis of Transgenic Alfalfa (Medicago sativa L.) Suggests New Metabolic Control Mechanisms for Monolignol Biosynthesis. Yun Lee, et al. PLoS Comput Biol. 2011 May;7(5):e1002047. PMC3098223, F1
Pathway figure: Integrative Analysis of Transgenic Alfalfa (Medicago sativa L.) Suggests New Metabolic Control Mechanisms for Monolignol Biosynthesis
